Organism: Homo sapiens
Source: UniProt family, family

Members (2):
- MYO3A, MYO3B

Category: TRAFAC class myosin-kinesin ATPase superfamily, Myosin family; Protein kinase superfamily, STE Ser/Thr protein kinase